BAX
Organism: Homo sapiens
Identifier: Q07812
Protein name: Apoptosis regulator BAX

Regulation collected from pathway and interaction resources:
BCL2L1 (Bcl-2-like protein 1) inhibits BAX [ACSN, BioGRID, CA1, Cui2007, HINT, HPRD, InnateDB, IntAct, KEGG, KEGG-MEDICUS, Lit-BM-17, SIGNOR, SPIKE, Wang; PMID 12419244, 15486085, 9027312, 8596636, 11060313, 14766748, 15131699, 16151013, 17289999, 17525735, 19427863, 21199865, 21458670, 21567405, 21671007, 21852238, 22705850, 24814347, 29749471, 33961781, 9111042, 9372935, 9388232, 11283018, 9153240, 9742125, 18547146, 18981409, 19074440, 25241761, 12853473, 14963330, 26186194, 26496610, 28202514, 9824152, 9670005, 18178565, 16189514]
BCL2 (Apoptosis regulator Bcl-2) inhibits BAX [ACSN, BioGRID, CA1, Cui2007, HINT, HPRD, InnateDB, IntAct, KEGG, KEGG-MEDICUS, Lit-BM-17, MPPI, Macrophage, NetPath, SIGNOR, SPIKE, Wang; PMID 12419244, 15486085, 15231068, 16642033, 21778226, 22262057, 8358790, 10620799, 14980220, 17289999, 17525735, 18981409, 21199865, 21458670, 21671007, 22705850, 26004684, 29749471, 33961781, 9111042, 9130713, 9388232, 9463381, 17097560, 17525161, 10716992, 23479509, 9194558, 9115213, 8183370, 10677502, 17145710]
BAX (Apoptosis regulator BAX) activates BAX [BioGRID, DIP, HINT, IntAct, Lit-BM-17, SIGNOR, SPIKE; PMID 19767770, 18547146, 10620504, 11161816, 15735709, 15920484, 17289999, 19062087, 20360684, 20850011, 21712378, 23374347, 27425408, 32390192, 34101209, 38088212, 14963330, 1558161, 17668322, 18835031, 19074440, 22198199, 10629050, 9670005]
BCL2L11 (Bcl-2-like protein 11) activates BAX [ACSN, CA1, Cui2007, DIP, HINT, IntAct, KEGG, Lit-BM-17, SIGNOR, SPIKE, Wang; PMID 12419244, 15486085, 11301022, 18948948, 17289999, 17525735, 19427863, 21199865, 23235460, 23374347, 26158515, 26186194, 11997495, 12242151, 22492984, 12198137, 15721256]
MCL1 (Induced myeloid leukemia cell differentiation protein Mcl-1) inhibits BAX [ACSN, Cui2007, HINT, HPRD, InnateDB, IntAct, Lit-BM-17, SIGNOR, Wang; PMID 14730312, 15713684, 19062087, 19968986, 10837489, 17525735, 18981409, 21199865, 21458670, 33961781, 15077116, 14766748, 19148187, 21566062, 26186194, 17289999]
BID (BH3-interacting domain death agonist) activates BAX [ACSN, CA1, Cui2007, HINT, HPRD, IntAct, KEGG, KEGG-MEDICUS, Lit-BM-17, NetPath, SIGNOR, SPIKE, Wang; PMID 14730312, 19062087, 19968986, 8918887, 15574335, 17289999, 20956295, 23374347, 26158515, 25241761, 17520191, 10629050, 12242151, 10949027]
GSK3B (Glycogen synthase kinase-3 beta) activates BAX [ACSN, PhosphoSite, REACH, SIGNOR, Sparser, iPTMnet; PMID 15525785, 16709574, 17911107, 20976235, 21270764, 26287183, 27762303, 29379583, 33572534]
BAK1 (Bcl-2 homologous antagonist/killer) activates BAX [BioGRID, Cui2007, HINT, HPRD, IntAct, SPIKE, Wang; PMID 11571294, 15901672, 16439990, 17289999, 33961781, 38088212, 16189514]
BCL2L2 (Bcl-2-like protein 2) inhibits BAX [Cui2007, HINT, IntAct, SIGNOR, SPIKE, Wang; PMID 17289999, 18981409, 21199865, 25115399, 33961781, 17452531, 18178565]
CAPN1 (Calpain-1 catalytic subunit) activates BAX [ACSN, Cui2007, Wang; PMID 14612448, 16129881, 17593948, 20709625, 21266584, 21414921, 21670566]
SH3GLB1 (Endophilin-B1) activates BAX [HINT, HPRD, Lit-BM-17, SIGNOR, SPIKE, Wang; PMID 11161816, 11259440, 19074440, 16227588, 16189514]
AKT1 (RAC-alpha serine/threonine-protein kinase) inhibits BAX [ACSN, HINT, InnateDB, SIGNOR, iPTMnet; PMID 14766748, 15642728, 17525161, 26763134]
PRKCZ (Protein kinase C zeta type) inhibits BAX [ACSN, InnateDB, PhosphoSite, SIGNOR, iPTMnet; PMID 14766748, 15642728, 17525161, 16679323]
PYCARD (Apoptosis-associated speck-like protein containing a CARD) activates BAX [ACSN, Cui2007, InnateDB, IntAct, SIGNOR, Wang; PMID 14730312, 19062087, 19968986, 16964285]
AKT3 (RAC-gamma serine/threonine-protein kinase) inhibits BAX [ACSN, Cui2007, KEGG, Wang; PMID 14766748, 15642728, 17525161]
BBC3 (Bcl-2-binding component 3, isoforms 1/2) activates BAX [Cui2007, HPRD, SIGNOR, SPIKE, Wang; PMID 15574335, 1557433, 19439449]
BBC3 (Bcl-2-binding component 3, isoforms 3/4) activates BAX [Cui2007, HPRD, SIGNOR, SPIKE, Wang; PMID 15574335, 1557433, 19439449]
BCL2L10 (Bcl-2-like protein 10) inhibits BAX [Cui2007, HINT, HPRD, Wang; PMID 23235460, 33961781, 11278245]
CTBP1 (C-terminal-binding protein 1) inhibits BAX [ACSN, Wang; PMID 12676992, 15613549, 7834749]
MAPK8 (Mitogen-activated protein kinase 8) activates BAX [ACSN, SPIKE, Wang; PMID 15525785, 16709574, 18471544]
TP53 (Cellular tumor antigen p53) activates BAX [Cui2007, KEGG, SIGNOR, SPIKE, Wang; PMID 14963330, 16151013, 7834749]
YWHAQ (14-3-3 protein theta) inhibits BAX [Cui2007, HPRD, SPIKE, Wang; PMID 12426317, 16713569]
ERN1 (Serine/threonine-protein kinase/endoribonuclease IRE1) acts on BAX [HPRD, PhosphoPoint; PMID 16645094]
FAIM2 (Protein lifeguard 2) inhibits BAX [SPIKE; PMID 19221505]
GFI1 (Zinc finger protein Gfi-1) inhibits BAX [SPIKE; PMID 12874834]
HSPD1 (60 kDa heat shock protein, mitochondrial) inhibits BAX [SPIKE; PMID 18266962]
NOL3 (Nucleolar protein 3) activates BAX [HPRD, SPIKE; PMID 15383280]
NPTX1 (Neuronal pentraxin-1) activates BAX [SIGNOR; PMID 23069675]
PMAIP1 (Phorbol-12-myristate-13-acetate-induced protein 1) activates BAX [Cui2007, HPRD, SPIKE, Wang; PMID 15705586]
PPM1D (Protein phosphatase 1D) inhibits BAX [SIGNOR; PMID 23907458]
PPP2CA (Serine/threonine-protein phosphatase 2A catalytic subunit alpha isoform) acts on BAX [DEPOD; PMID 16679323]
PPP2CB (Serine/threonine-protein phosphatase 2A catalytic subunit beta isoform) acts on BAX [DEPOD; PMID 16679323]
PRKN (E3 ubiquitin-protein ligase parkin) inhibits BAX [KEGG, SIGNOR; PMID 28760928]
RERE (Arginine-glutamic acid dipeptide repeats protein) activates BAX [SIGNOR; PMID 11331249]
TRIM28 (Transcription intermediary factor 1-beta) inhibits BAX [SPIKE; PMID 17942393]
USP24 (Ubiquitin carboxyl-terminal hydrolase 24) activates BAX [SIGNOR; PMID 27991932]
XRCC6 (DNA repair protein Ku70) inhibits BAX [Cui2007, SPIKE, Wang; PMID 18710944]
Signalling regulators without a cited paper, each activates BAX: BAD, CASP3, NR4A1, SMPD1, VDAC2 [Cui2007, Wang]; BLK, CREBBP, DYRK2, EP300, HSPA5, JMY, MAX, MYC, POU4F2, PPP1R13B, RPS6KB1, SP1, TNNI3K, TP53BP2, TP63, TP73 [Wang]; SMC3 [KEGG]
Signalling regulators without a cited paper, each inhibits BAX: CRYAA, CRYAB, CTSK, DNAJA2, PARK7, PRNP, UBB [Cui2007, Wang]; HK1, HK2, HK3, HKDC1 [KEGG-MEDICUS]; IL3 [SPIKE]; NR3C1, POU4F1, RELA [Wang]; SIRT1 [KEGG]; TMBIM6 [Cui2007, KEGG-MEDICUS, Wang]
Signalling regulators without a cited paper, each acts on BAX: MAPK1, MAPK3 [iPTMnet]; TAF1 [PhosphoPoint]
TP53 (Cellular tumor antigen p53) induces transcription of BAX [ARACNe-GTEx, DoRothEA-A, DoRothEA-reviews, ExTRI, GOA, HTRI, HTRIdb, IntAct, KEGG, KEGG-MEDICUS, NTNU.Curated, ORegAnno, PAZAR, ReMap, RegNetwork, SIGNOR, TFactS, TRED, TRRUST, DoRothEA confidence A; PMID 10094833, 10101800, 10400708, 10510469, 10559267, 10566557, 10744634, 10777477, 10935506, 11104574, 11118038, 11278953, 11335718, 11395510, 11420692, 11423991, 11429705, 11748232, 11756653, 11850816, 11928223, 12168779, 12173040, 12203124, 12433990, 12560513, 12806965, 12851404, 15242522, 15566940, 15679092, 15851483, 15988033, 16215989, 16341121, 16931621, 17145718, 17280505, 17521288, 17690113, 17693666, 18034190, 18172861, 18381427, 19054058, 19067706, 19242108, 19505426, 20400479, 20546728, 20567883, 20673369, 20840522, 21859835, 22532570, 22732402, 23100276, 24098340, 24336083, 7834749, 8183578, 8564971, 8635454, 8845569, 9000137, 9122197, 9400998, 9445173, 9582019, 9582400]
NKX3-1 (Homeobox protein Nkx-3.1) induces transcription of BAX [ExTRI, GEREDB, GOA; PMID 12203124, 17213822, 17486276, 19054058, 19136938, 19242108, 19266349, 19801665, 21594902, 23291169, 8183578]
TP73 (Tumor protein p73) induces transcription of BAX [ExTRI, GOA, HTRIdb, TRRUST, DoRothEA confidence D; PMID 10559267, 11748232, 17346710, 17521288, 18034190, 18418051, 18421303, 18644986, 19067706, 21245298]
NFKB1 complex represses transcription of BAX [ExTRI, TRRUST; PMID 11208715, 11420692, 11928223, 15613549, 18034190, 18158998, 20056115]
NFKB1+NFKB2 complex represses transcription of BAX [ExTRI, TRRUST; PMID 11208715, 11420692, 11928223, 15613549, 18034190, 18158998, 20056115]
NFKB1+REL complex represses transcription of BAX [ExTRI, TRRUST; PMID 11208715, 11420692, 11928223, 15613549, 18034190, 18158998, 20056115]
NFKB1+RELA complex represses transcription of BAX [ExTRI, TRRUST; PMID 11208715, 11420692, 11928223, 15613549, 18034190, 18158998, 20056115]
NFKB1+RELB complex represses transcription of BAX [ExTRI, TRRUST; PMID 11208715, 11420692, 11928223, 15613549, 18034190, 18158998, 20056115]
NFKB2 complex represses transcription of BAX [ExTRI, TRRUST; PMID 11208715, 11420692, 11928223, 15613549, 18034190, 18158998, 20056115]
NFKB2+REL complex represses transcription of BAX [ExTRI, TRRUST; PMID 11208715, 11420692, 11928223, 15613549, 18034190, 18158998, 20056115]
NFKB2+RELA complex represses transcription of BAX [ExTRI, TRRUST; PMID 11208715, 11420692, 11928223, 15613549, 18034190, 18158998, 20056115]
NFKB2+RELB complex represses transcription of BAX [ExTRI, TRRUST; PMID 11208715, 11420692, 11928223, 15613549, 18034190, 18158998, 20056115]
REL complex represses transcription of BAX [ExTRI, TRRUST; PMID 11208715, 11420692, 11928223, 15613549, 18034190, 18158998, 20056115]
RELA complex represses transcription of BAX [ExTRI, TRRUST; PMID 11208715, 11420692, 11928223, 15613549, 18034190, 18158998, 20056115]
RELA+RELB complex represses transcription of BAX [ExTRI, TRRUST; PMID 11208715, 11420692, 11928223, 15613549, 18034190, 18158998, 20056115]
RELB complex represses transcription of BAX [ExTRI, TRRUST; PMID 11208715, 11420692, 11928223, 15613549, 18034190, 18158998, 20056115]
REL+RELA complex represses transcription of BAX [ExTRI, TRRUST; PMID 11208715, 11420692, 11928223, 15613549, 18034190, 18158998, 20056115]
REL+RELB complex represses transcription of BAX [ExTRI, TRRUST; PMID 11208715, 11420692, 11928223, 15613549, 18034190, 18158998, 20056115]
HIF1A (Hypoxia-inducible factor 1-alpha) induces transcription of BAX [ExTRI, GEREDB, RegNetwork, TRED, TRRUST, DoRothEA confidence A; PMID 15706354, 17558861, 18366759, 24349374]
POU4F1 (POU domain, class 4, transcription factor 1) represses transcription of BAX [ExTRI, GOA, NTNU.Curated; PMID 12203124, 12433990, 17145718, 18421303]
MYC (Myc proto-oncogene protein) induces transcription of BAX [DoRothEA-A, DoRothEA-reviews, ExTRI, HTRI, HTRIdb, RegNetwork, TRED, DoRothEA confidence A; PMID 11103792, 12695333, 8845569]
MYCN (N-myc proto-oncogene protein) induces transcription of BAX [GEREDB, TRRUST, DoRothEA confidence D; PMID 10050884, 11107122, 19885598]
NFKB1 (Nuclear factor NF-kappa-B p105 subunit) represses transcription of BAX [ExTRI, TRRUST, DoRothEA confidence D; PMID 15613549, 18158998, 20056115]
RELA (Transcription factor p65) represses transcription of BAX [ARACNe-GTEx, ExTRI, TRRUST, DoRothEA confidence A; PMID 18034190, 18158998, 20056115]
SP1 (Transcription factor Sp1) induces transcription of BAX [DoRothEA-A, ExTRI, PAZAR, RegNetwork, TRED, TRRUST, DoRothEA confidence A; PMID 10510469, 11278953, 11748232]
STAT1 (Signal transducer and activator of transcription 1-alpha/beta) induces transcription of BAX [ExTRI, NTNU.Curated, PAZAR, TRRUST, DoRothEA confidence A; PMID 17346710, 19801665, 20567883]
ETV4 (ETS translocation variant 4) induces transcription of BAX [ExTRI, GEREDB, NTNU.Curated; PMID 15466854, 18510939]
FOXO1 (Forkhead box protein O1) induces transcription of BAX [ExTRI, GEREDB, NTNU.Curated, TFactS; PMID 15632117, 15817464]
GFI1 (Zinc finger protein Gfi-1) represses transcription of BAX [DoRothEA-A, ExTRI, HTRI, HTRIdb, NTNU.Curated, SIGNOR, TRRUST, DoRothEA confidence A; PMID 17213822, 8962093]
ING1 (Inhibitor of growth protein 1) induces transcription of BAX [TRRUST; PMID 15662138, 16325212]
TP63 (Tumor protein 63) induces transcription of BAX [ExTRI, NTNU.Curated, TRRUST, DoRothEA confidence D; PMID 16007146, 24117128]
AATF (Protein AATF) represses transcription of BAX [SIGNOR, TRRUST; PMID 22909821]
ABL1 (Tyrosine-protein kinase ABL1) induces transcription of BAX [TRRUST; PMID 11753601]
ATM (Serine-protein kinase ATM) induces transcription of BAX [TRRUST; PMID 16214353]
DMAP1 (DNA methyltransferase 1-associated protein 1) induces transcription of BAX [TRRUST; PMID 24559687]
EGR1 (Early growth response protein 1) induces transcription of BAX [ExTRI, NTNU.Curated, PAZAR, Pavlidis2021, RegNetwork, TRED, DoRothEA confidence A; PMID 19137013]
ELK1 (ETS domain-containing protein Elk-1) induces transcription of BAX [ExTRI, NTNU.Curated; PMID 21642427]
ELL (RNA polymerase II elongation factor ELL) represses transcription of BAX [TRRUST; PMID 15851483]
ERCC2 (General transcription and DNA repair factor IIH helicase subunit XPD) induces transcription of BAX [TRRUST; PMID 22387547]
ETS1 (Protein C-ets-1) represses transcription of BAX [DoRothEA-A, ExTRI, HTRI, HTRIdb, NTNU.Curated, PAZAR, SIGNOR, TRRUST, DoRothEA confidence A; PMID 17213822]
FOXA2 (Hepatocyte nuclear factor 3-beta) induces transcription of BAX [Pavlidis2021; PMID 26093302]
ING4 (Inhibitor of growth protein 4) induces transcription of BAX [TRRUST; PMID 20707719]
MLLT10 (Protein AF-10) represses transcription of BAX [TRRUST; PMID 15851483]
MLLT3 (Protein AF-9) represses transcription of BAX [TRRUST; PMID 15851483]
NR3C1 (Glucocorticoid receptor) induces transcription of BAX [TRRUST, DoRothEA confidence D; PMID 17496926]
NR4A3 (Nuclear receptor subfamily 4 group A member 3) induces transcription of BAX [SIGNOR; PMID 30455429]
PAX5 (Paired box protein Pax-5) induces transcription of BAX [TRRUST, DoRothEA confidence D; PMID 22105368]
PER1 (Period circadian protein homolog 1) represses transcription of BAX [TRRUST; PMID 19675098]
PML (Protein PML) induces transcription of BAX [TRRUST; PMID 16007146]
POU4F2 (POU domain, class 4, transcription factor 2) induces transcription of BAX [ExTRI, GEREDB, GOA; PMID 17145718]
RUNX2 (Runt-related transcription factor 2) induces transcription of BAX [ExTRI, NTNU.Curated; PMID 18223689]
SOX4 (Transcription factor SOX-4) represses transcription of BAX [ExTRI, NTNU.Curated; PMID 20400479]
TAF1 (Transcription initiation factor TFIID subunit 1) represses transcription of BAX [GOA; PMID 17237821]
USF1 (Upstream stimulatory factor 1) induces transcription of BAX [ENCODE-proximal, ExTRI, NTNU.Curated; PMID 15466854]
WWTR1 (WW domain-containing transcription regulator protein 1) induces transcription of BAX [SIGNOR, TRRUST; PMID 22470139]
YAP1 (Transcriptional coactivator YAP1) induces transcription of BAX [NTNU.Curated; PMID 19137013]
ZNF331 (Zinc finger protein 331) induces transcription of BAX [NTNU.Curated; PMID 20395210]
Transcription factors without a cited paper, each induces transcription of BAX: TCF3 [ARACNe-GTEx, KEGG, KEGG-MEDICUS, DoRothEA confidence D]
hsa-miR-128a targets the mRNA of BAX [miRDeathDB, miRTarBase, ncRDeathDB; PMID 20924637, 23526655, 25764126]
hsa-miR-210-3p targets the mRNA of BAX [ncRDeathDB; PMID 23591709, 24089674, 25323830]
hsa-miR-210-5p targets the mRNA of BAX [ncRDeathDB; PMID 23591709, 24089674, 25323830]
hsa-miR-122a;hsa-miR-122 targets the mRNA of BAX [miRTarBase; PMID 18692484, 37771781]
hsa-miR-21 targets the mRNA of BAX [ncRDeathDB; PMID 20633539, 22130252]
hsa-miR-21* targets the mRNA of BAX [ncRDeathDB; PMID 20633539, 22130252]
hsa-miR-296 targets the mRNA of BAX [miRTarBase, miRecords, ncRDeathDB; PMID 31433907, 20485139]
hsa-miR-125b targets the mRNA of BAX [miRTarBase; PMID 33859745]
hsa-miR-128-1-5p targets the mRNA of BAX [ncRDeathDB; PMID 20924637]
hsa-miR-128-2-5p targets the mRNA of BAX [ncRDeathDB; PMID 20924637]
hsa-miR-1285 targets the mRNA of BAX [ncRDeathDB; PMID 25764126]
hsa-miR-139 targets the mRNA of BAX [miRTarBase; PMID 37794118]
hsa-miR-152-3p targets the mRNA of BAX [ncRDeathDB; PMID 25228695]
hsa-miR-152-5p targets the mRNA of BAX [ncRDeathDB; PMID 25228695]
hsa-miR-181a-2-3p targets the mRNA of BAX [ncRDeathDB; PMID 20145152]
hsa-miR-181a-5p targets the mRNA of BAX [ncRDeathDB; PMID 20145152]
hsa-miR-181c targets the mRNA of BAX [miRTarBase; PMID 36676955]
hsa-miR-182* targets the mRNA of BAX [ncRDeathDB; PMID 25231457]
hsa-miR-182-5p targets the mRNA of BAX [ncRDeathDB; PMID 25231457]
hsa-miR-192* targets the mRNA of BAX [ncRDeathDB; PMID 25566965]
hsa-miR-192-5p targets the mRNA of BAX [ncRDeathDB; PMID 25566965]
hsa-miR-203a-3p targets the mRNA of BAX [ncRDeathDB; PMID 21354697]
hsa-miR-213;hsa-miR-181a* targets the mRNA of BAX [ncRDeathDB; PMID 20145152]
hsa-miR-214 targets the mRNA of BAX [miRTarBase; PMID 23408966]
hsa-miR-216a-3p targets the mRNA of BAX [miRTarBase; PMID 34164485]
hsa-miR-221 targets the mRNA of BAX [ncRDeathDB; PMID 25585941]
hsa-miR-221* targets the mRNA of BAX [ncRDeathDB; PMID 25585941]
hsa-miR-223-3p targets the mRNA of BAX [miRTarBase; PMID 38155264]
hsa-miR-296-3p targets the mRNA of BAX [ncRDeathDB; PMID 20485139]
hsa-miR-298 targets the mRNA of BAX [miRTarBase; PMID 26064232]
hsa-miR-29b-1-5p targets the mRNA of BAX [miRTarBase; PMID 38934067]
hsa-miR-320a-3p targets the mRNA of BAX [ncRDeathDB; PMID 23876508]
hsa-miR-34a targets the mRNA of BAX [miRTarBase; PMID 27610823]
hsa-miR-34c-3p targets the mRNA of BAX [ncRDeathDB; PMID 25683915]
hsa-miR-34c-5p targets the mRNA of BAX [ncRDeathDB; PMID 25683915]
hsa-miR-365 targets the mRNA of BAX [miRTarBase; PMID 24216611]
hsa-miR-378;hsa-miR-378* targets the mRNA of BAX [ncRDeathDB; PMID 25418617]
hsa-miR-378a-3p targets the mRNA of BAX [ncRDeathDB; PMID 25418617]
hsa-miR-378b targets the mRNA of BAX [ncRDeathDB; PMID 25418617]
hsa-miR-378c targets the mRNA of BAX [ncRDeathDB; PMID 25418617]
hsa-miR-378d targets the mRNA of BAX [ncRDeathDB; PMID 25418617]
hsa-miR-378e targets the mRNA of BAX [ncRDeathDB; PMID 25418617]
hsa-miR-378f targets the mRNA of BAX [ncRDeathDB; PMID 25418617]
hsa-miR-378g targets the mRNA of BAX [ncRDeathDB; PMID 25418617]
hsa-miR-378h targets the mRNA of BAX [ncRDeathDB; PMID 25418617]
hsa-miR-378i targets the mRNA of BAX [ncRDeathDB; PMID 25418617]
hsa-miR-378j targets the mRNA of BAX [ncRDeathDB; PMID 25418617]
hsa-miR-451b targets the mRNA of BAX [miRTarBase; PMID 33725258]
hsa-miR-511-3p targets the mRNA of BAX [ncRDeathDB; PMID 24402374]
hsa-miR-511-5p targets the mRNA of BAX [ncRDeathDB; PMID 24402374]
hsa-miR-646 targets the mRNA of BAX [miRTarBase; PMID 37155307]
hsa-miR-650 targets the mRNA of BAX [ncRDeathDB; PMID 23991130]
hsa-miR-7-1* targets the mRNA of BAX [ncRDeathDB; PMID 24157932]
hsa-miR-7-5p targets the mRNA of BAX [miRTarBase; PMID 27158385]
hsa-miR-766-3p targets the mRNA of BAX [miRTarBase, ncRDeathDB; PMID 24356076]
hsa-miR-766-5p targets the mRNA of BAX [ncRDeathDB; PMID 24356076]
hsa-miR-885-5p targets the mRNA of BAX [ncRDeathDB; PMID 20947150]
Small molecules without a cited paper, each acts on BAX: 126941, 135398738, 148124, 2375, 259331, 31703, 3385, 36462, 4033, 4212, 444795, 4915, 5284616, 5311497, 5755, 6279, 657237 [CancerDrugsDB]
MALAT1 acts on BAX [ncRDeathDB; PMID 20937273]
MEG3 acts on BAX [ncRDeathDB; PMID 25358633]
mdm2-as acts on BAX [ncRDeathDB; PMID 19010821]
Ubiquitination at Lys128 by PRKN [SIGNOR; PMID 28760928]
Phosphorylation at Ser163 by GSK3B [PhosphoSite, REACH, SIGNOR, Sparser; PMID 15525785, 20976235, 21270764, 26287183, 27762303, 29379583, 33572534]
Phosphorylation at Ser184 by AKT1 [SIGNOR; PMID 14766748]; PRKCZ [PhosphoSite, SIGNOR; PMID 17525161]
Binding partners, no direction known: BCL2A1 [HINT, HPRD, InnateDB, SPIKE; PMID 10753914, 14766748, 16189514]; KCNA3 [HINT, HPRD; PMID 18818304, 20114030]; MOAP1 [Cui2007, HINT, HPRD, SPIKE; PMID 11060313, 15949439, 16713569]; PPP1CA [HPRD, InnateDB; PMID 17274640]; SFN [HPRD, SPIKE; PMID 11574543]; SLC25A4 [HPRD, Lit-BM-17, SPIKE; PMID 9748162, 16189514]; SNCA [HINT, IntAct; PMID 11742726, 25241761, 32814053]

Intercellular roles and location: intracellular, transmembrane, transmembrane predicted
SIGNOR pathways: Acute Myeloid Leukemia; Alzheimer; COVID-19 Causal Network; Death Receptor Signaling; Inhibition of Apoptosis; Malignant Melanoma; Mitochondrial Control of Apoptosis; SAPK/JNK Signaling; SARS-COV APOPTOSIS; TNF-alpha Signaling
NetPath pathways: B cell receptor (BCR); Fibroblast growth factor-1 (FGF1); Interleukin-3 (IL-3); Interleukin-5 (IL-5); Tumor necrosis factor (TNF) alpha